One subsystem of Pseudomonas aeruginosa UCBPP-PA14 (BioModels MODEL2106110001), a genome-scale metabolic model of Pseudomonas aeruginosa UCBPP-PA14: 41 reactions and 33 genes.

- UTP + Glucose-1-phosphate <-> PPi + UDP-glucose in the cytosol. UTP-glucose-1-phosphate uridylyltransferase (irreversible) (EC 2.7.7.9), encoded by galU [PA14_38350]. *PY 04/24/14 Added for LPS antigen B-band synthesis (virulence factor). Taken from SEED master list. Gene is also known as galU.
- 3 UDP-glucose + Pseudomonas aeruginosa LPS core precursor 3 + KDO2-lipidA -> 3 UDP + Pseudomonas aeruginosa LPS core precursor 4 + KDO2-lipidA in the cytosol. alpha 1,3-glucosyltransferase, encoded by waaG [PA14_66230]. *PY 04/23/14 Added for LPS antigen B-band synthesis (virulence factor). Taken from SEED master list, which was converted from iMO1056.
- 2 dTDP-rhamnose + Pseudomonas aeruginosa LPS core precursor 4 + KDO2-lipidA + 2 H+ -> 2 dTDP + Pseudomonas aeruginosa LPS core precursor 5 + KDO2-lipidA in the cytosol. L-rhamnotransferase, no gene assigned. *PY 04/23/14 Added for LPS antigen B-band synthesis (virulence factor). Taken from SEED master list, which was converted from iMO1056.
- UDP-glucose + Pseudomonas aeruginosa LPS core precursor 5 + KDO2-lipidA -> UDP + Pseudomonas aeruginosa LPS core precursor 6 + KDO2-lipidA in the cytosol. b-D-glucosyltransferase, encoded by waaG [PA14_66230]. *PY 04/23/14 Added for LPS antigen B-band synthesis (virulence factor). Taken from SEED master list, which was converted from iMO1056.
- 3 ATP + Pseudomonas aeruginosa LPS core precursor 6 + KDO2-lipidA -> 3 ADP + 3 H+ + Pseudomonas aeruginosa LPS core precursor 7 + KDO2-lipidA in the cytosol. Pseudomonas aeruginosa LPS lumped 2,4,and 6 heptokinases, encoded by waaP [PA14_66220] and waaX [PA14_66210]. *PY 04/23/14 Added for LPS antigen B-band synthesis (virulence factor). Taken from SEED master list, which was converted from iMO1056.
- L-Alanine + Carbamoylphosphate + Pseudomonas aeruginosa LPS core precursor 7 + KDO2-lipidA -> H2O + Phosphate + Pseudomonas aeruginosa LPS core + KDO2-lipidA in the cytosol. Pseudomonas aeruginosa LPS lumped L-ala and CONH2 addition reaction, no gene assigned. *PY 04/23/14 Added for LPS antigen B-band synthesis (virulence factor). Taken from SEED master list, which was converted from iMO1056.
- Pseudomonas aeruginosa LPS core + KDO2-lipidA + Man(2NAc3N)(3,-CH3C=NH)A-(beta1,4)-Man(2NAc3NAc)A-(beta1,3)-Fuc2NAc-PP-Undecaprenyl + H+ <-> Bactoprenyl diphosphate + Pseudomonas aeruginosa B-band lipopolysaccharide in the cytosol. Pseudomonas aeruginosa LPS B band synthesis, encoded by orfE [PA14_23390] and wzz [PA14_23360]. *JAB 01/19/15 - Tentative assignment of PA14_23390 as homolog of PA3153 (1E-10 hit to wzx), PA14_23360 annotated as wzz, no guess at all for PA3154 (wzy) so removing for now
- Pseudomonas aeruginosa LPS core + KDO2-lipidA + Rha-(a1,2)-Rha-(a1,3)-Rha-(a1,3)-Rha-(a1,3)-N-acetylglucosamine pyrophosphorylundecaprenol + H+ -> Bactoprenyl diphosphate + Pseudomonas aeruginosa A-band lipopolysaccharide in the cytosol. Pseudomonas aeruginosa LPS A-band synthesis, no gene assigned. *PY 04/24/14 Added for LPS antigen A-band synthesis (virulence factor). Taken from SEED master list. Cross-checked from iMO1056.
- Undecaprenylphosphate + UDP-N-acetyl fucosamine <-> UMP + Fuc2NAc-PP-Undecaprenyl in the cytosol. Fuc2NAc-PP-undecap synthesis, encoded by orfN [PA14_23460].
- H2O + UDP-2-NH-(3OH-C12:0),3-O-(3OH-C10:0)glucosamine <-> 2 H+ + UMP + Pseudomonas aeruginosa Lipid X in the cytosol. UDP-diacyl-GlcN pyrophosphatase, encoded by PA14_41400. *JAB 02/21/14 - added to enable lipid-A synthesis
- UDP-N-acetylglucosamine + Undecaprenylphosphate <-> UMP + Undecaprenyl diphospho N-acetyl-glucosamine in the cytosol. UDP-N-acetylglucosamine:undecaprenylphosphate N-acetylglucosamine -1-phosphate transferase (EC 2.7.8.33), encoded by orfN [PA14_23460].
- UDP-N-acetyl-D-mannosamine (2NAc(CH3C=NH)) acid + Fuc2NAc-PP-Undecaprenyl <-> UMP + Man(2NAc3NAc)A-(beta1,3)-Fuc2NAc-PP-Undecaprenyl in the cytosol. Man(2NAc3NAc)A-(beta1,3)-Fuc2NAc-PP-undecap synthesis, encoded by orfJ [PA14_23410]. *JAB 01/19/15 - Tentative assignment of PA14_23410 as closest homolog of PA3147; ASB 03/24/14 - tentative subsystem assignment
- UDP-N-acetyl-D-manosamine (2NAc3NAc) acid + Man(2NAc3NAc)A-(beta1,3)-Fuc2NAc-PP-Undecaprenyl <-> UMP + Man(2NAc3N)(3,-CH3C=NH)A-(beta1,4)-Man(2NAc3NAc)A-(beta1,3)-Fuc2NAc-PP-Undecaprenyl in the cytosol. Man(2NAc3N)(3,-CH3C=NH)A-(beta1,4)-Man(2NAc3NAc)A-(beta1,3)-Fuc2NAc-PP-undecap synthesis, encoded by orfL [PA14_23440]. *JAB 01/19/15 - Tentative assignment of PA14_23440 as closest homolog of PA3149; ASB 03/24/14 - tentative subsystem assignment
- Undecaprenyl diphospho N-acetyl-glucosamine + GDP-D-rhamnose + 3 H+ -> UMP + Rha-(alpha1,3)-N-acetylglucosamine pyrophosphorylundecaprenol in the cytosol. Rha-(a1,3)-GlcNac-pyrophosphorylundecaprenol synthesis, encoded by wbpZ [PA14_71910]. *PY 04/24/14 Added for LPS antigen A-band synthesis (virulence factor). Taken from SEED master list. Cross-checked from iMO1056.
- 2 GDP-D-rhamnose + Rha-(alpha1,3)-N-acetylglucosamine pyrophosphorylundecaprenol + 6 H+ -> 2 GMP + Rha-(a1,3)-Rha-(a1,3)-Rha-(a1,3)-N-acetylglucosamine pyrophosphorylundecaprenol in the cytosol. Rha-(a1,3)-Rha-(a1,3)-Rha-(a1,3)-GlcNac-pyrophosphorylundecaprenol synthesis, encoded by wbpY [PA14_71920]. *PY 04/24/14 Added for LPS antigen A-band synthesis (virulence factor). Taken from SEED master list. Cross-checked from iMO1056.
- GDP-D-rhamnose + Rha-(a1,3)-Rha-(a1,3)-Rha-(a1,3)-N-acetylglucosamine pyrophosphorylundecaprenol + 3 H+ -> GMP + Rha-(a1,2)-Rha-(a1,3)-Rha-(a1,3)-Rha-(a1,3)-N-acetylglucosamine pyrophosphorylundecaprenol in the cytosol. A-band O-antigen synthesis, encoded by wbpX [PA14_71930]. *PY 04/24/14 Added for LPS antigen A-band synthesis (virulence factor). Taken from SEED master list. Cross-checked from iMO1056.
- Pseudomonas aeruginosa Lipid X + UDP-2-NH-(3OH-C12:0),3-O-(3OH-C10:0)glucosamine <-> UDP + Pseudomonas Lipid A Disaccharide in the cytosol. pseudomonas Lipid A disaccaride synthase (EC 2.4.1.182), encoded by lpxB [PA14_17220].
- ATP + Pseudomonas Lipid A Disaccharide <-> ADP + H+ + Pseudomonas aeruginosa Lipid A precursor in the cytosol. Pseudomonas Tetraacyldisaccharide 4'kinase, encoded by lpxK [PA14_25510].
- Dodecanoyl-ACP + 2-hydroxydodecanoyl-[acyl-carrier protein] + Pseudomonas aeruginosa Lipid A precursor <-> 2 ACP + Pseudomonas aeruginosa Lipid A in the cytosol. Pseudomonas Lipid A Reaction, encoded by PA14_00120 or htrB [PA14_22050].
- 2 Dodecanoyl-ACP + Pseudomonas aeruginosa Lipid A precursor <-> 2 ACP + Pseudomonas aeruginosa Lipid A in the cytosol. Pseudomonas lipid A reaction 2, encoded by htrB [PA14_22050].
- UDP-N-acetylglucosamine + (R)-3-Hydroxydecanoyl-[acyl-carrier protein] <-> ACP + UDP-3-O-(3OH-C10:0)-N-acetylglucosamine in the cytosol. acyl-[acyl-carrier-protein]-UDP-N-acetylglucosamine O-acyltransferase, encoded by lpxA [PA14_17210].
- D-3-Hydroxydodecanoyl-[acp] + UDP-3-O-(3OH-C10:0)-D-glucosamine <-> H+ + ACP + UDP-2-NH-(3OH-C12:0),3-O-(3OH-C10:0)glucosamine in the cytosol. Pseudomonas UDP-3-O-(acyl)glucosamine acyltransferase, encoded by lpxD [PA14_17180].
- H2O + UDP-3-O-(3OH-C10:0)-N-acetylglucosamine <-> Acetate + UDP-3-O-(3OH-C10:0)-D-glucosamine in the cytosol. UDP-3-0-acyl N-acetylglucosamine deacetylase, encoded by lpxC [PA14_57260].
- CMP-KDO + Pseudomonas aeruginosa Lipid A <-> CMP + H+ + Pseudomonas aeruginosa KDO-lipidA in the cytosol. 3-deoxy-D-manno-octulosonic acid transferase, encoded by waaA [PA14_65960].
- CMP-KDO + Pseudomonas aeruginosa KDO-lipidA <-> CMP + H+ + Pseudomonas aeruginosa KDO2-lipidA in the cytosol. 3-deoxy-D-manno-octulosonic acid transferase, encoded by waaA [PA14_65960].
- ADP-L-glycero-D-manno-heptose + Pseudomonas aeruginosa KDO2-lipidA -> ADP + Pseudomonas aeruginosa LPS core precursor 1 + KDO2-lipidA in the cytosol. heptosyltransferase I, encoded by waaC [PA14_66240]. *PY 04/23/14 Added for LPS antigen B-band synthesis (virulence factor). Was not translated into SEED from iMO1056 probably because there were syntax problems regarding adphep-D,D and adphep-D,L in the original iMO1056 model. The comma in the metabolite name messed things up.
- ADP-L-glycero-D-manno-heptose + Pseudomonas aeruginosa LPS core precursor 1 + KDO2-lipidA -> ADP + Pseudomonas aeruginosa LPS core precursor 2 + KDO2-lipidA in the cytosol. heptosyltransferase II, encoded by waaF [PA14_66250]. *PY 04/23/14 Added for LPS antigen B-band synthesis (virulence factor). Was not translated into SEED from iMO1056 probably because there were syntax problems regarding adphep-D,D and adphep-D,L in the original iMO1056 model. The comma in the metabolite name messed things up.
- UDP-galactose + Pseudomonas aeruginosa LPS core precursor 2 + KDO2-lipidA -> UDP + Pseudomonas aeruginosa LPS core precursor 3 + KDO2-lipidA in the cytosol. alpha 1,3-glucosyltransferase, encoded by waaG [PA14_66230]. *PY 04/23/14 Added for LPS antigen B-band synthesis (virulence factor). Taken from SEED master list, which was converted from iMO1056.
- UDP-N-acetylglucosamine <-> UDP-N-acetyl-D-mannosamine in the cytosol. UDP-N-acetylglucosamine 2-epimerase (EC 5.1.3.14), encoded by orfK [PA14_23370]. *JAB 01/19/15 - Tentative assignment of PA14_23370 as closest homolog of PA3148; ASB 03/24/14 - tentative subsystem assignment
- NH3 + UDP-N-acetyl-D-mannosamine <-> H+ + UDP-N-acetyl-D-mannosamine-3-N in the cytosol. UDP-N-acetyl-mannosamine aminase, no gene assigned. *DDP 8/12/20 removed unassigned GPR *JAB 01/19/15 - no good hit to PA3155, leaving as unassigned to complete pathway, but slim chance there is link to PA14_69150 *ASB 03/24/14 - tentative subsystem assignment
- UDP-N-acetyl-D-mannosamine-3-N <-> H+ + UDP-N-acetyl-D-mannosamine (2NAc3N) acid in the cytosol. UDP-N-acetyl-mannosamine-3-N dehydrogenase, encoded by orfH [PA14_23380]. *JAB 01/19/15 - Tentative assignment of PA14_23380 as closest homolog of PA3159 (wbpA); ASB 03/24/14 - tentative subsystem assignment
- UDP-N-acetyl-D-mannosamine (2NAc3N) acid -> UDP-N-acetyl-D-mannosamine (2NAc(CH3C=NH)) acid in the cytosol. UDP-N-acetyl-mannosamine (2NAc3N) acid (CH3C=NH) addase, no gene assigned. *PY 04/23/14 Added for LPS antigen B-band synthesis (virulence factor). Taken from SEED master list, which was converted from iMO1056.
- H2O + Phosphoenolpyruvate + D-Arabinose5-phosphate -> Phosphate + H+ + 3-Deoxy-D-manno-octulosonate8-phosphate in the cytosol. 3-deoxy -D-manno-octulosonic -acid 8-phosphate synthase (EC 2.5.1.55, 4.1.2.16), encoded by kdsA [PA14_17310]. *JAB 01/31/14 - switched reaction directionality syntax, function still matches SEED/MetaCyc
- H2O + 3-Deoxy-D-manno-octulosonate8-phosphate -> Phosphate + H+ + KDO in the cytosol. 3-deoxy-manno-octulosonate-8-phosphatase (EC 3.1.3.45), encoded by PA14_57900.
- CTP + KDO -> PPi + CMP-KDO + H+ in the cytosol. 3-deoxy-manno-octulosonate cytidylyltransferase (EC 2.7.7.38), encoded by kdsB [PA14_25530].
- Sedoheptulose7-phosphate <-> D-Glycero-D-manno-heptose7-phosphate in the cytosol. sedoheptulose 7-phosphate isomerase (EC 5.-.-.-), encoded by PA14_57500.
- ATP + D-Glycero-D-manno-heptose7-phosphate <-> ADP + D-Glycero-D-manno-heptose1-7-bisphosphate in the cytosol. D-glycero-D-manno-heptose 7-phosphate kinase (EC 2.7.-.-, 2.7.1.-), encoded by rfaE [PA14_66060].
- H2O + D-Glycero-D-manno-heptose1-7-bisphosphate -> Phosphate + H+ + D-Glycero-D-manno-heptose1-phosphate in the cytosol. D-glycero-D-manno-heptose 1,7-bisphosphate phosphatase (EC 3.1.-.-), encoded by PA14_00070.
- ATP + D-Glycero-D-manno-heptose1-phosphate <-> PPi + ADP-D-glycero-D-manno-heptose in the cytosol. D-glycero-D-manno-hepose 1-phosphate adenyltransferase (EC 2.7.-.-, 2.7.7.-), encoded by rfaE [PA14_66060].
- ADP-D-glycero-D-manno-heptose -> ADP-L-glycero-D-manno-heptose in the cytosol. ADP-D-glycero-D-manno-heptose epimerase (EC 5.1.3.20), encoded by rfaD [PA14_20890].
- D-Arabinose5-phosphate <-> D-Ribulose5-phosphate in the cytosol. Arabinose-5-phosphate isomerase (EC 5.3.1.13), encoded by yrbH [PA14_57890].

Genes: PA14_00120, htrB, orfE, wzz, waaP, waaX, PA14_00070, PA14_41400, galU, kdsB, lpxK, orfN, orfJ, orfK, orfL, orfH, rfaD, kdsA, lpxB, lpxA, lpxD, lpxC, PA14_57500, yrbH, PA14_57900, waaA, rfaE, waaG, waaC, waaF, wbpZ, wbpY, wbpX

Subsystem: Lipopolysaccharide biosynthesis